sox21a (ZFIN:ZDB-GENE-990715-6)
GO-CAM causal activity model. Organism: Danio rerio.

Annotated activities:
- sox21a has DNA binding [PMID 15037315]
- sox21a has DNA-binding transcription factor activity, RNA polymerase II-specific [PMID 15037315]
- sox21a acts causally upstream of or within negative regulation of transcription by RNA polymerase II [PMID 15037315]
- sox21a acts causally upstream of or within dorsal/ventral pattern formation [PMID 15037315]
- sox21a acts causally upstream of or within response to steroid hormone [PMID 28265462]